Automatic matches of the figure's words to Homo sapiens gene names (unchecked): PRL, MAX, MYB

Caption: The expression of genes in the phenylpropanoid and flavonoid biosynthetic pathways in P. virginiana leaf. (A) Reconstruction of the anthocyanins biosynthetic pathway with the differentially expressed structural genes and their regulators. The differentially expressed genes (DEGs) were identified by an adjusted p-value < 0.05 and |log2 fold change (FC)| ≥ 1. (B) The differentially accumulated metabolites (DAMs) in the anthocyanin biosynthetic pathway. The DAMs were identified by projection (VIP) values (VIP ≥ 1) and fold change ≥ 2 or ≤ 0.5. The color scale from Min (blue) to Max (red) refer to the metabolite contents from low to high. The cluster marker on the right side of heatmap represents the names of each gene. GL, green leaf; PL, purple leaf; PRL, purple-red leaf; PAL, phenylalanine ammonia-lyase; C4H, cinnamic acid 4-hydroxylase; 4CL, 4-coumarate CoA ligase; CHS, chalcone synthase; CHI, chalcone isomerase; DFR, dihydroflavonol 4-reductase; F3H, lavanone 3-hydroxylase; F3′H, lavonoid 3′-hydroxylase; ANS, anthocyanidin synthase; UFGT, UDP glucose-flavonoid 3-O-glcosyl-transferase; BZ1, anthocyanidin 3-O-glucosyltransferase; 3GGT, 3-O-glucoside 2″-O-glucosyltransferase; 3AT, 3-O-glucoside-6″-O-malonyltransferase; MYB, v-myb avian myeloblastosis viral oncogene homolog; bHLH, basic helix-loop-helix.
Paper: Molecular and Metabolic Insights into Anthocyanin Biosynthesis for Leaf Color Change in Chokecherry (Padus virginiana). Xiang Li, et al. Int J Mol Sci. 2021 Oct;22(19):10697. PMC8509056, F6
Pathway figure: Molecular and Metabolic Insights into Anthocyanin Biosynthesis for Leaf Color Change in Chokecherry (Padus virginiana)
